Biosynthesis of maresin conjugates in tissue regeneration (MCTR)

Organism: Homo sapiens
Source: Reactome R-HSA-9026762; GO: long-chain fatty acid biosynthetic process (GO:0042759)

Parent pathway: Biosynthesis of DHA-derived sulfido conjugates

Resolution of inflammation is carried out by endogenous mediators termed specialised proresolving mediators (SPMs). Macrophages are central to the acute inflammatory response, governing both initiation and resolution phases, depending on the macrophage subtype activated. Human macrophages involved in resolution produce a family of bioactive peptide-conjugated mediators called maresin conjugates in tissue regeneration (MCTR). These mediators stimulate human phagocytotic functions, promote the resolution of bacterial infections, counterregulate the production of proinflammatory mediators and promote tissue repair and regeneration (Dalli et al. 2016). The proposed biosynthetic pathway is as follows. The maresin epoxide intermediate 13(S),14(S)-epoxy-MaR (13(S),14(S)-epoxy-docosahexaenoic acid) can be converted to MCTR1 (13(R)-glutathionyl, 14(S)-hydroxy-docosahexaenoic acid) by LTC4S and GSTM4. MCTR1 can be converted to MCTR2 (13(R)-cysteinylglycinyl, 14(S)-hydroxy-docosahexaenoic acid) by γ-glutamyl transferase (GGT). Finally, a dipeptidase can cleave the cysteinyl-glycinyl bond of MCTR2 to give MCTR3 (13(R)-cysteinyl, 14(S)-hydroxy-docosahexaenoic acid) (Dalli et al. 2016, Serhan et al. 2017).
Evidence (PubMed): 27791009, 28802833

Steps in order:

(1) GSTM4 dimer transfers GSH to 13(S),14(S)-epoxy-DHA to form MCTR1
Cytosolic, dimeric glutathione S-transferase Mu 4 (GSTM4 dimer) can catalyse the transfer of a glutathionyl group from glutathione (GSH) to 13(S),14(S)-epoxy-docosahexaenoic acid (13(S),14(S)-epoxy-DHA) to form maresin conjugate in tissue regeneration 1 (MCTR1) (Dalli et al. 2014, 2016a, 2016b). MCTR1, given to mice with E. coli peritonitis, showed potent proresolving action in inflammation and infections. With human macrophages, MCTR1 stimulated efferocytosis of apoptotic cells (Dalli et al. 2014).
Reaction: 13(S),14(S)-epoxy-DHA + GSH → MCTR1
Takes place in: cytosol
Catalyst: GSTM4 dimer, glutathione transferase activity (EC 2.5.1.18)
Where:
  13(S),14(S)-epoxy-DHA = (13S,14S)-epoxy-(4Z,7Z,9E,11E,16Z,19Z)-docosahexaenoate
  GSH = glutathionate(1-)
  MCTR1 = (13R)-S-glutathionyl-(14S)-hydroxy-(4Z,7Z,9E,11E,16Z,19Z)-docosahexaenoate(2-)
  GSTM4 dimer = complex of 2 GSTM4
Evidence (PubMed): 25324525, 27791009, 26881986
Follows, from another pathway: ALOX12:Fe2+ dehydrogenates 14(S)-Hp-DHA to 13(S),14(S)-epoxy-DHA (in Biosynthesis of DHA-derived SPMs)
Leads to: step 3
Leads on, in another pathway, to: Sulfido conjugates translocate from cytosol to extracellular region (in Biosynthesis of DHA-derived sulfido conjugates)

(2) LTC4S trimer transfers GSH to 13(S),14(S)-epoxy-DHA to form MCTR1
Trimeric leukotriene C4 synthase (LTC4S trimer), located on the ER membrane, can catalyse the transfer of a glutathionyl group from glutathione (GSH) to 13(S),14(S)-epoxy-docosahexaenoic acid (13(S),14(S)-epoxy-DHA) to form maresin conjugates in tissue regeneration 1 (MCTR1) (Dalli et al. 2014, 2016a, 2016b). Incubation of human macrophages with LTC4S inhibitors significantly reduces cysteinyl leukotriene production and increases resolvin and lipoxin production (Dalli et al. 2016a). MCTR1, given to mice with E. coli peritonitis, showed potent proresolving action in inflammation and infections. With human macrophages, MCTR1 stimulated efferocytosis of apoptotic cells (Dalli et al. 2014).
Reaction: 13(S),14(S)-epoxy-DHA + GSH → MCTR1
Takes place in: cytosol
Catalyst: LTC4S trimer [endoplasmic reticulum membrane], glutathione transferase activity (EC 2.5.1.18)
Where:
  LTC4S trimer = complex of 3 LTC4S
Evidence (PubMed): 25324525, 27791009, 26881986
Leads to: step 3
Leads on, in another pathway, to: Sulfido conjugates translocate from cytosol to extracellular region (in Biosynthesis of DHA-derived sulfido conjugates)

(3) GGT hydrolyses MCTR1 to MCTR2
In human macrophages, a glutathione hydrolase (GGT) is proposed to cleave the γ-glutamyl moiety of MCTR1 to yield MCTR2, identified as 13(R)-cysteinylglycinyl, 14(S)-hydroxy-docosahexaenoic acid (Dalli et al. 2014, 2016a, 2016b). Incubation of human macrophages with MCTR1 and GGT enzyme inhibitors significantly reduces MCTR2 and MCTR3 production and significantly increases MCTR1 amounts, suggesting a GGT mediates MCTR2 production (Dalli et al. 2016a). In addition, Dalli et al. found the human recombinant GGT used in the experiment has a higher affinity for MCTR1 than leukotriene C4 (Dalli et al. 2016a). MCTR2, given to mice with E. coli peritonitis, showed potent proresolving action in inflammation and infections. With human macrophages, MCTR2 proved to be more potent that MCTR1 in stimulating efferocytosis of apoptotic cells (Dalli et al. 2014).
Reaction: MCTR1 + H2O → L-Glu + MCTR2
Takes place in: cytosol
Catalyst: GGT, glutathione gamma-glutamate hydrolase (EC 3.4.19.13)
Where:
  L-Glu = L-glutamate(1-)
  MCTR2 = (13R)-glycinylcystein-S-yl-(14S)-hydroxy-(4Z,7Z,9E,11E,16Z,19Z)-docosahexaenoate(1-)
Evidence (PubMed): 25324525, 27791009, 26881986
Leads to: step 4
Leads on, in another pathway, to: Sulfido conjugates translocate from cytosol to extracellular region (in Biosynthesis of DHA-derived sulfido conjugates)

(4) DPEP hydrolyses MCTR2 to MCTR3
In human macrophages, a dipeptidase (DPEP) is proposed to hydrolyse maresin conjugates in tissue regeneration 2 (MCTR2) to MCTR3, identified as 13(R)-cysteinyl, 14(S)-hydroxy-4Z,7Z,9E,11E,13R,14S,16Z,19Zdocosahexaenoic acid (Dalli et al. 2014, 2016a, 2016b). Incubation of human macrophages with MCTR2 and a DPEP inhibitor demonstrates significantly higher MCTR2 levels and significantly lower MCTR3 levels, suggesting a DPEP mediates MCTR2 hydrolysis (Dalli et al. 2016a). MCTR3 displays potent activity in proresolution of inflammation and tissue regeneration (Dalli et al. 2016b).
Reaction: MCTR2 + H2O → L-glycine + MCTR3
Takes place in: cytosol
Catalyst: DPEP, dipeptidase activity (EC 3.4.13.21, 3.4.13.19, 3.4.13.18)
Where:
  L-glycine = glycine zwitterion
  MCTR3 = (13R)-S-cysteinyl-(14S)-hydroxy-(4Z,7Z,9E,11E,16Z,19Z)-docosahexaenoate(1-)
Evidence (PubMed): 25324525, 27791009, 26881986
Leads on, in another pathway, to: Sulfido conjugates translocate from cytosol to extracellular region (in Biosynthesis of DHA-derived sulfido conjugates)

Participating genes (2): GSTM4, LTC4S